Reaction: albendazole S-oxide + [Oxidized NADPH---hemoprotein reductase] + H2O = albendazole + [Reduced NADPH---hemoprotein reductase] + O2
Not balanced or not checked.
Compounds:
- albendazole S-oxide (MNXM1103355; chebi:16959), C12H15N3O3S, charge 0, SMILES CCCS(=O)C1=CC=C2NC(NC(=O)OC)=NC2=C1
- [Oxidized NADPH---hemoprotein reductase] (MNXM729103; keggC:C03161)
- H2O (WATER; mnx:WATER), H2O, charge 0, SMILES [H]O[H]
- albendazole (MNXM3531; chebi:16664), C12H15N3O2S, charge 0, SMILES CCCSC1=CC=C2NC(NC(=O)OC)=NC2=C1
- [Reduced NADPH---hemoprotein reductase] (MNXM728239; keggC:C03024)
- O2 (MNXM735438; chebi:15379), O2, charge 0, SMILES O=O

The same reaction in each source database:
- KEGG: Albendazole + [Reduced NADPH---hemoprotein reductase] + Oxygen <=> Albendazole S-oxide + [Oxidized NADPH---hemoprotein reductase] + H2O

Names: albendazole,[reduced NADPH---hemoprotein reductase]:oxygen oxidoreductase (sulfoxide-forming); albendazole monooxygenase (sufoxide-forming)
EC numbers: 1.14.14.73 (albendazole monooxygenase (sufoxide-forming))
Source identifiers: KEGG R12068
MetaNetX MNXR163632
